Type: peptide

Targets:
SST5 receptor [SSTR5] (agonist, full agonist, selective; pKi 8.7; human; PMID 9600011)
SST5 receptor [Sstr5] (agonist, full agonist; pKi 8.5; rat; PMID 9600011)

Ligand: BIM 23268